Pathway: L-proline biosynthesis
Organism: Nitrobacter winogradskyi (strain ATCC 25391 / DSM 10237 / CIP 104748 / NCIMB 11846 / Nb-255)

Class: Amino-acid biosynthesis

Sub-pathway: L-glutamate 5-semialdehyde from L-glutamate
Step 1 of 2: Glutamate 5-kinase, gene proB (Nwi_0443), UniProt Q3SVI1, EC 2.7.2.11
  L-glutamate + ATP = L-glutamyl 5-phosphate + ADP [RHEA:14877]
  Location: Cytoplasm
  Function: Catalyzes the transfer of a phosphate group to glutamate to form L-glutamate 5-phosphate.
  Evidence for the pathway: by sequence model
Step 2 of 2: Gamma-glutamyl phosphate reductase, gene proA (Nwi_0444), UniProt Q3SVI0, EC 1.2.1.41
  L-glutamate 5-semialdehyde + phosphate + NADP(+) = L-glutamyl 5-phosphate + NADPH + H(+) [RHEA:19541]
  Location: Cytoplasm
  Evidence for the pathway: by sequence model
